Mismatch repair (MMR)

Organism: Bacillus subtilis 168
Source: SubtiWiki functional category

Parent categories: Information processing > Genetics > DNA repair/ recombination

Genes and their functions:
- dnaN (BSU_00020): DNA replication, DNA repair
   product: DNA polymerase  III (beta subunit), beta clamp
   EC: 2.7.7.7
   reaction: dnaN overexpression or release from the replisome decreases association of yabA with oriC, increases association of dnaA with oriC [PMID 21895792]; recruits mutS to the site of DNA replication (replisome) [PMID 23228104]; required for bacteriophage SPP1 replication [PMID 23268446]; inhibits oligomerization and helix formation of dnaA [PMID 23909787]
   localization: nucleoid (mid-cell spot) [PMID 9822387] [PMID 16479537]; forms large assemblies on DNA, called clamp zones [PMID 21419346]; forms foci [PMID 21958350]
   essential: yes
- mutL (BSU_17050): DNA repair
   product: DNA mismatch repair protein, sequence-unspecific endonuclease
   localization: forms foci at midcell position, the frequency of foci increases upon mismatch formation [PMID 21958350]
- mutS (BSU_17040): DNA repair
   product: mismatch recognition protein
   reaction: MutS recognizes mismatches in the DNA and recruits mutL to the site of mismatch recognition; assists DNA strand exchange by facilitating recA disassembly, and indirectly re-engagement with the homologous 5'-end of the linear duplex [PMID 30814990]; modulates bidirectional recA-mediated integration of divergent sequences [PMID 30814990]
   localization: forms foci at midcell position, the frequency of foci increases upon mismatch formation [PMID 21958350]; replication-active region of the DNA, via dnaN [PMID 23228104]; MutS dynamics are heterogeneous in cells, with one MutS population exploring the nucleoid rapidly, while another MutS population moves to and transiently dwells at the replisome region, even in the absence of appreciable mismatch formation [PMID 26575623]
- walJ (BSU_40370): coordination of cell division with DNA replication
   product: 5'-3' double-stranded DNA exonuclease
   EC: 3.-.-.-
   reaction: 5'-3' exonuclease activity at the 5' termini and at nicks of double-stranded DNA [PMID 23491602]; the enzymatic activity of WalJ directly or indirectly affects cell wall metabolism and is required for accurate coordination of cell division with DNA replication [PMID 21169496]
   cofactors: Mn(II) [PMID 23491602]
